EC 2.1.1.287: 25S rRNA (adenine(645)-N(1))-methyltransferase

Other names: 25S rRNA m(1)A(645) methyltransferase
Class: Transferases (EC 2.-.-.-) > Transferring one-carbon groups (EC 2.1.-.-) > Methyltransferases (EC 2.1.1.-)
Reaction catalysed:
- adenosine(645) in 25S rRNA + S-adenosyl-L-methionine = N(1)-methyladenosine(645) in 25S rRNA + S-adenosyl-L-homocysteine + H(+)
Rhea reactions: adenosine(645) in 25S rRNA + S-adenosyl-L-methionine = N(1)-methyladenosine(645) in 25S rRNA + S-adenosyl-L-homocysteine + H(+) (RHEA:43792)
Comments:
- The enzyme is found in eukaryotes.
- The adenine position refers to tRNA the yeast Saccharomyces cerevisiae, in which the enzyme is important for ribosome biogenesis.

Swiss-Prot proteins (2 in 2 organisms):
- Saccharomyces cerevisiae (strain ATCC 204508 / S288c) (Baker's yeast): RRP8 (P38961)
- Schizosaccharomyces pombe (strain 972 / ATCC 24843) (Fission yeast): rrp8 (Q10257)
